MNXR118412: 3,7-dimethylmyricetin 3'-O-methyltransferase

Reaction: S-adenosyl-L-homocysteine + H(+) + 3,7,3'-trimethylmyricetin = 3,7-dimethylmyricetin + S-adenosyl-L-methionine
Mass and charge balanced.
EC numbers: 2.1.1

The same reaction in each source database:
- MetaCyc RXN-13922 (3,7-dimethylmyricetin 3'-O-methyltransferase): S-adenosyl-L-methionine + 3,7-dimethylmyricetin => 3,7,3'-trimethylmyricetin + S-adenosyl-L-homocysteine + H+
- ModelSEED rxn41642 (3,7-dimethylmyricetin 3'-O-methyltransferase): S-Adenosyl-L-methionine + 3,7-dimethylmyricetin = S-Adenosyl-homocysteine + 3,7,3'-trimethylmyricetin
